Organism: Homo sapiens
Source: DisGeNet, disease

Members (17):
1. CCN2, DES, EPO, FGFRL1, FOXC2, FOXF1, FREM1, GATA4, IGF1R, IGF2R, INSR, MYOD1, PIM1, RHOA, STAT3, WNT11, WT1

Category: Congenital hernia of foramen of Morgagni